# Aspartate carbamoyltransferase (gene PYRB, UniProt Q1J794, HMDBP12573); also called Aspartate transcarbamylase, ATCase

Organism: Streptococcus pyogenes MGAS10750
EC: 2.1.3.2
Domains: OTCace (PF00185), OTCace_N (PF02729)

## Pathways
Alanine, aspartate and glutamate metabolism (map00250); Biosynthesis of cofactors (map01240); Pyrimidine metabolism (map00240); UMP biosynthesis via de novo pathway

## Associated metabolites
Carbamoyl

## Gene Ontology
Biological process: cellular amino acid metabolic process; 'de novo' pyrimidine nucleobase biosynthetic process; 'de novo' UMP biosynthetic process
Molecular function: amino acid binding; aspartate carbamoyltransferase activity

## References
PMID 16636287